# Nucleotide Biosynthesis (part 2 of 2)
Organism: Homo sapiens
SIGNOR pathway: SIGNOR-NM

Causal relations, from stimulus to outcome:
Adenylate_cyclase (protein family: ADCY6, ADCY3, ADCY9, ADCY5, ADCY8, ADCY7, ADCY2, ADCY1, ADCY4, ADCY10) up-regulates the quantity of 3',5'-cyclic AMP (small molecule) by chemical modification.
  Evidence (PMID 11376933; Homo sapiens): To date, ten different mammalian isoforms of adenylyl cyclase (AC) have been cloned and characterized. Each isoform has its own distinct tissue distribution and regulatory properties, providing possibilities for different cells to respond diversely to similar stimuli. The product of the enzymatic reaction catalyzed by ACs, cyclic AMP (cAMP) has been shown to play a crucial role for a variety of fundamental physiological cell functions ranging from cell growth and differentiation, to transcriptional regulation and apoptosis.

5-amino-1-(5-phosphonato-beta-D-ribosyl)imidazol-3-ium (small molecule) up-regulates the quantity of 5-amino-1-(5-phosphonato-D-ribosyl)imidazolium-4-carboxylate(2-) (small molecule) as its precursor.
  Evidence (PMID 33179964; Homo sapiens): The next two reactions (steps 6 and 7) involve carb oxylation of AIR to 4-carboxy-5-aminoimidazole ribonu cleotide (CAIR) and ligation of the carboxy group of CAIR with an amide group derived from Asp in an ATP dependent reaction forming 4-(N-succinylcarboxamide)- 5-aminoimidazole ribonucleotide (SAICAR). These reac tions are catalyzed by the bifunctional enzyme phosphoribosylaminoimidazole carboxylase/phosphori bosylaminoimidazole succinocarboxamide synthetase (PAICS).

N(1)-(5-phospho-beta-D-ribosyl)glycinamide(1-) (small molecule) up-regulates the quantity of N(2)-formyl-N(1)-(5-phospho-beta-D-ribosyl)glycinamide(2-) (small molecule) as its precursor.
  Evidence (PMID 33179964; Homo sapiens): The second enzyme in the DNPB pathway is trifunc tional GART (TGART), whose domains and activities include: glycinamide ribonucleotide synthase (GARS) that catalyzes the ATP-dependent process that uses 5- PRA and Gly to make glycinamide ribonucleotide (GAR); glycinamide ribonucleotide transformylase (GART) that transfers the formyl group of N10-formyltetrahydrofolate to GAR, generating formylglycinamide ribonucleotide (FGAR); and aminoimidazole ribonucleotide synthase (AIRS) that converts formylglycinamidine ribonucleotide (FGAM) to aminoimidazole ribonucleotide (AIR) in an ATP-dependent manner.

N(1)-(5-phospho-beta-D-ribosyl)glycinamide(1-) (small molecule) up-regulates the quantity of (6S)-5,6,7,8-tetrahydrofolate(2-) (small molecule) as its precursor.
  Evidence (PMID 33179964; Homo sapiens): The second enzyme in the DNPB pathway is trifunc tional GART (TGART), whose domains and activities include: glycinamide ribonucleotide synthase (GARS) that catalyzes the ATP-dependent process that uses 5- PRA and Gly to make glycinamide ribonucleotide (GAR); glycinamide ribonucleotide transformylase (GART) that transfers the formyl group of N10-formyltetrahydrofolate to GAR, generating formylglycinamide ribonucleotide (FGAR); and aminoimidazole ribonucleotide synthase (AIRS) that converts formylglycinamidine ribonucleotide (FGAM) to aminoimidazole ribonucleotide (AIR) in an ATP-dependent manner.

N(2)-formyl-N(1)-(5-phospho-beta-D-ribosyl)glycinamide(2-) (small molecule) up-regulates the quantity of 2-formamido-N(1)-(5-O-phosphonato-beta-D-ribosyl)acetamidine (small molecule) as its precursor.
  Evidence (PMID 33179964; Homo sapiens): The first two reactions catalyzed by TGART are sequential and produce FGAR, which is then acted upon by the third enzyme in the pathway, formylglycinamidine synthase (PFAS/FGAMS).The transferred ammonia is then used to convert FGAR to FGAM. The FGAMS protein exhibits interesting biophys ical properties and will be covered later in this review. The FGAM produced by FGAMS is then converted into AIR by the AIRS domain of TGART, resulting in a five membered ring closure.

ATP (small molecule) up-regulates the quantity of 3',5'-cyclic AMP (small molecule) as its precursor.
  Evidence (PMID 11376933; Homo sapiens): To date, ten different mammalian isoforms of adenylyl cyclase (AC) have been cloned and characterized. Each isoform has its own distinct tissue distribution and regulatory properties, providing possibilities for different cells to respond diversely to similar stimuli. The product of the enzymatic reaction catalyzed by ACs, cyclic AMP (cAMP) has been shown to play a crucial role for a variety of fundamental physiological cell functions ranging from cell growth and differentiation, to transcriptional regulation and apoptosis.

ATP (small molecule) up-regulates the quantity of AMP (small molecule) as its precursor.
  Evidence (PMID 33961946; Homo sapiens): Adenosine kinase (ADK) is the key regulator of adenosine and catalyzes the metabolism of adenosine to 5′-adenosine monophosphate. The enzyme exists in two isoforms: a long isoform (ADK-long, ADK-L) and a short isoform (ADK-short, ADK-S).

ATP (small molecule) up-regulates the quantity of ADP(3-) (small molecule) as its precursor.
  Evidence (PMID 33961946; Homo sapiens): Adenosine kinase (ADK) is the key regulator of adenosine and catalyzes the metabolism of adenosine to 5′-adenosine monophosphate. The enzyme exists in two isoforms: a long isoform (ADK-long, ADK-L) and a short isoform (ADK-short, ADK-S).

IMP (small molecule) up-regulates the quantity of GDP (small molecule) as its precursor.
  Evidence (PMID 10496970): Adenylosuccinate synthetase catalyzes the first committed step in the de novo biosynthesis of AMP, thermodynamically coupling the hydrolysis of GTP to the formation of adenylosuccinate from l-aspartate and IMP.

IMP (small molecule) up-regulates the quantity of 5'-xanthylic acid (small molecule) as its precursor.
  Evidence (PMID 19480389; Homo sapiens): IMPDH controls the gateway to guanine nucleotides, making it an "enzyme of consequence" for virtually every organism. The IMPDH-catalyzed conversion of IMP to XMP is the first committed and rate-limiting step in guanine nucleotide biosynthesis. XMP is subsequently converted to GMP by the action of GMP synthetase (GMPS).
  Evidence (PMID 19480389; Homo sapiens): IMPDH controls the gateway to guanine nucleotides, making it an "enzyme of consequence" for virtually every organism. Humans and other mammals have two IMPDH genes, encoding hIMPDH1 and hIMPDH2. The IMPDH-catalyzed conversion of IMP to XMP is the first committed and rate-limiting step in guanine nucleotide biosynthesis. XMP is subsequently converted to GMP by the action of GMP synthetase (GMPS).

3',5'-cyclic AMP (small molecule) up-regulates the activity of PKA (protein family) by chemical activation.
  Evidence (PMID 26687711; Homo sapiens): Inactive PKA exists as a holoenzyme, comprised of two regulatory (R) subunits and two catalytic subunits . In the presence of cAMP, the holoenzyme becomes active by binding two cAMP molecules cooperatively to each R subunit, resulting in a conformational change in the R subunits, thus releasing the two C subunits to phosphorylate downstream targets

fumarate(2-) (small molecule) up-regulates Citric_Acid_Cycle (phenotype) (indirect).
  Evidence (PMID 30090811; Homo sapiens): Fumarase is a TCA cycle enzyme which catalyzes the conversion of fumarate to L-malate in the mitochondria. Upon DNA damage the cytosolic echoform of fumarase is localized to the nucleus, there, its enzymatic activity catalyzes the reverse conversion of malate to fumarate, so causing local accumulation of fumarate.

N-carbamoyl-L-aspartate(2-) (small molecule) up-regulates the quantity of (S)-dihydroorotate (small molecule) as its precursor.
  Evidence (PMID 28552578; Homo sapiens): CAD is a 243 kDa polypeptide formed by the fusion of four enzymatic domains that initiate the de novo biosynthesis of pyrimidine nucleotides . The first two domains, glutaminase (GLN) and carbamoyl phosphate synthetase (CPS-II), initiate the pathway, catalyzing the formation of carbamoyl phosphate (CP) from bicarbonate, glutamine, and two ATP molecules. Next, the labile CP is partially channeled to the C-terminal aspartate transcarbamoylase (ATC) domain where it reacts with aspartate to form carbamoyl aspartate. Then, carbamoyl aspartate is condensated to dihydroorotate, the cyclic precursor of the pyrimidine ring, by the dihydroorotase (DHO), a Zn metalloenzyme fused between CPS and ATC domains.

orotidine 5'-phosphate(3-) (small molecule) up-regulates the quantity of UMP (small molecule) as its precursor.
  Evidence (PMID 2912371; Homo sapiens): Uridine 5'-phosphate (UMP) synthase contains two sequential catalytic activities for the synthesis of orotidine 5'-phosphate (OMP) from orotate (EC 2.4.2.10, orotate phosphoribosyltransferase) and the decarboxylation of OMP to form UMP (EC 4.1.1.23, OMP decarboxylase).

N(6)-(1,2-dicarboxylatoethyl)-AMP(4-) (small molecule) up-regulates the quantity of fumarate(2-) (small molecule) as its precursor.
  Evidence (PMID 22812634; Homo sapiens): ADSL carries out two non-sequential steps of de novo AMP synthesis, the conversion of succinylaminoimidazolecarboxamide ribonucleotide (SAICAR) and succinyladenosine monophosphate (SAMP) into aminoimidazolecarboxamide ribotide (AICAR) and adenosine monophosphate (AMP), respectively, with the concomitant release of fumarate in each case

N(6)-(1,2-dicarboxylatoethyl)-AMP(4-) (small molecule) up-regulates the quantity of AMP (small molecule) as its precursor.
  Evidence (PMID 22812634; Homo sapiens): ADSL carries out two non-sequential steps of de novo AMP synthesis, the conversion of succinylaminoimidazolecarboxamide ribonucleotide (SAICAR) and succinyladenosine monophosphate (SAMP) into aminoimidazolecarboxamide ribotide (AICAR) and adenosine monophosphate (AMP), respectively, with the concomitant release of fumarate in each case

carbamoyl phosphate(2-) (small molecule) up-regulates the quantity of N-carbamoyl-L-aspartate(2-) (small molecule) as its precursor.
  Evidence (PMID 28552578; Homo sapiens): CAD is a 243 kDa polypeptide formed by the fusion of four enzymatic domains that initiate the de novo biosynthesis of pyrimidine nucleotides . The first two domains, glutaminase (GLN) and carbamoyl phosphate synthetase (CPS-II), initiate the pathway, catalyzing the formation of carbamoyl phosphate (CP) from bicarbonate, glutamine, and two ATP molecules. Next, the labile CP is partially channeled to the C-terminal aspartate transcarbamoylase (ATC) domain where it reacts with aspartate to form carbamoyl aspartate. Then, carbamoyl aspartate is condensated to dihydroorotate, the cyclic precursor of the pyrimidine ring, by the dihydroorotase (DHO), a Zn metalloenzyme fused between CPS and ATC domains.

SAICAR(4-) (small molecule) up-regulates the quantity of 5-amino-1-(5-phospho-D-ribosyl)imidazole-4-carboxamide(2-) (small molecule) as its precursor.
  Evidence (PMID 22812634; Homo sapiens): ADSL carries out two non-sequential steps of de novo AMP synthesis, the conversion of succinylaminoimidazolecarboxamide ribonucleotide (SAICAR) and succinyladenosine monophosphate (SAMP) into aminoimidazolecarboxamide ribotide (AICAR) and adenosine monophosphate (AMP), respectively, with the concomitant release of fumarate in each case

SAICAR(4-) (small molecule) up-regulates the quantity of fumarate(2-) (small molecule) as its precursor.
  Evidence (PMID 22812634; Homo sapiens): ADSL carries out two non-sequential steps of de novo AMP synthesis, the conversion of succinylaminoimidazolecarboxamide ribonucleotide (SAICAR) and succinyladenosine monophosphate (SAMP) into aminoimidazolecarboxamide ribotide (AICAR) and adenosine monophosphate (AMP), respectively, with the concomitant release of fumarate in each case

5-formamido-1-(5-phospho-D-ribosyl)imidazole-4-carboxamide(2-) (small molecule) up-regulates the quantity of IMP (small molecule) as its precursor.
  Evidence (PMID 33179964; Homo sapiens): The last two steps in the pathway are catalyzed by the bifunctional AICAR transformylase/IMP cyclohydrolase (ATIC). The transformylase domain of the enzyme first catalyzes the conversion of AICAR to formylaminoimida zole-4-carboxamide ribonucleotide (FAICAR) using the N10-formyltetrahydrofolate. Then, the cyclohydrolase domain closes the purine ring to form IMP.

5-amino-1-(5-phospho-D-ribosyl)imidazole-4-carboxamide(2-) (small molecule) up-regulates the quantity of (6S)-5,6,7,8-tetrahydrofolate(2-) (small molecule) as its precursor.
  Evidence (PMID 33179964; Homo sapiens): The last two steps in the pathway are catalyzed by the bifunctional AICAR transformylase/IMP cyclohydrolase (ATIC). The transformylase domain of the enzyme first catalyzes the conversion of AICAR to formylaminoimida zole-4-carboxamide ribonucleotide (FAICAR) using the N10-formyltetrahydrofolate. Then, the cyclohydrolase domain closes the purine ring to form IMP.

5-phospho-beta-D-ribosylaminium(1-) (small molecule) up-regulates the quantity of N(1)-(5-phospho-beta-D-ribosyl)glycinamide(1-) (small molecule) as its precursor.
  Evidence (PMID 34283828; Homo sapiens): In humans, GART [phosphoribosylglycinamide formyltransferase (EC 2.1.2.2) / phosphoribosylglycinamide synthetase (EC 6.3.4.13) / phosphoribosylaminoimidazole synthetase (EC 6.3.3.1)] is a trifunctional protein which catalyzes the second, third, and fifth reactions of the ten step de novo purine synthesis (DNPS) pathway. The second step of DNPS is conversion of phosphoribosylamine (5-PRA) to glycineamide ribonucleotide (GAR).

5-amino-1-(5-phosphonato-D-ribosyl)imidazolium-4-carboxylate(2-) (small molecule) up-regulates the quantity of SAICAR(4-) (small molecule) as its precursor.
  Evidence (PMID 33179964; Homo sapiens): The next two reactions (steps 6 and 7) involve carb oxylation of AIR to 4-carboxy-5-aminoimidazole ribonu cleotide (CAIR) and ligation of the carboxy group of CAIR with an amide group derived from Asp in an ATP dependent reaction forming 4-(N-succinylcarboxamide)- 5-aminoimidazole ribonucleotide (SAICAR). These reac tions are catalyzed by the bifunctional enzyme phosphoribosylaminoimidazole carboxylase/phosphori bosylaminoimidazole succinocarboxamide synthetase (PAICS).

PFAS (Phosphoribosylformylglycinamidine synthase) up-regulates the quantity of 2-formamido-N(1)-(5-O-phosphonato-beta-D-ribosyl)acetamidine (small molecule) by chemical modification.
  Evidence (PMID 33179964; Homo sapiens): The first two reactions catalyzed by TGART are sequential and produce FGAR, which is then acted upon by the third enzyme in the pathway, formylglycinamidine synthase (PFAS/FGAMS).The transferred ammonia is then used to convert FGAR to FGAM. The FGAMS protein exhibits interesting biophys ical properties and will be covered later in this review. The FGAM produced by FGAMS is then converted into AIR by the AIRS domain of TGART, resulting in a five membered ring closure.

RPS6KB1 (Ribosomal protein S6 kinase beta-1) up-regulates the activity of CAD by phosphorylation at Ser1859 (PPRIHRAsDPGLPAE).
  Evidence (PMID 23429703; Homo sapiens, HEK-293T cell): CAD as a direct substrate of S6K1. mTORC1 signaling posttranslationally regulated this metabolic pathway via its downstream target ribosomal protein S6 kinase 1 (S6K1), which directly phosphorylates S1859 on CAD (carbamoyl-phosphate synthetase 2, aspartate transcarbamoylase, dihydroorotase), the enzyme that catalyzes the first three steps of de novo pyrimidine synthesis. The direct regulation of CAD by S6K1 serves as a mechanism to increase the pool of nucleotides available for the RNA and DNA synthesis that accompanies cell growth.

RPS6KB1 up-regulates CAD by phosphorylation at Ser1859 (PPRIHRAsDPGLPAE).
  Evidence (PMID 23429703; Homo sapiens): Mtorc1 signaling posttranslationally regulated this metabolic pathway via its downstream target ribosomal protein s6 kinase 1 (s6k1), which directly phosphorylates s1859 on cad, the enzyme that catalyzes the first three steps of de novo pyrimidine synthesis. Growth signaling through mtorc1 thus stimulates the production of new nucleotides to accommodate an increase in rna and dna synthesis.

CAD (Multifunctional protein CAD) up-regulates the quantity of L-glutamate(1-) (small molecule) [extracellular] by chemical modification.
  Evidence (PMID 28552578; Homo sapiens): CAD is a 243 kDa polypeptide formed by the fusion of four enzymatic domains that initiate the de novo biosynthesis of pyrimidine nucleotides . The first two domains, glutaminase (GLN) and carbamoyl phosphate synthetase (CPS-II), initiate the pathway, catalyzing the formation of carbamoyl phosphate (CP) from bicarbonate, glutamine, and two ATP molecules. Next, the labile CP is partially channeled to the C-terminal aspartate transcarbamoylase (ATC) domain where it reacts with aspartate to form carbamoyl aspartate. Then, carbamoyl aspartate is condensated to dihydroorotate, the cyclic precursor of the pyrimidine ring, by the dihydroorotase (DHO), a Zn metalloenzyme fused between CPS and ATC domains.

CAD up-regulates the quantity of N-carbamoyl-L-aspartate(2-) (small molecule) by chemical modification.
  Evidence (PMID 28552578; Homo sapiens): CAD is a 243 kDa polypeptide formed by the fusion of four enzymatic domains that initiate the de novo biosynthesis of pyrimidine nucleotides . The first two domains, glutaminase (GLN) and carbamoyl phosphate synthetase (CPS-II), initiate the pathway, catalyzing the formation of carbamoyl phosphate (CP) from bicarbonate, glutamine, and two ATP molecules. Next, the labile CP is partially channeled to the C-terminal aspartate transcarbamoylase (ATC) domain where it reacts with aspartate to form carbamoyl aspartate. Then, carbamoyl aspartate is condensated to dihydroorotate, the cyclic precursor of the pyrimidine ring, by the dihydroorotase (DHO), a Zn metalloenzyme fused between CPS and ATC domains.

CAD up-regulates the quantity of carbamoyl phosphate(2-) (small molecule) by chemical modification.
  Evidence (PMID 24332717; Homo sapiens): In animals, the first three reactions of the pathway are catalyzed by CAD, an 240 kDa multifunctional protein that combines glutamine-dependent carbamyl phosphate synthetase (GLNCPSase), aspartate transcarbamylase (ATCase), and dihydroorotase (DHOase) activities

MYC (Myc proto-oncogene protein) [nuclear factor] increases the expression of IMPDH2 by transcriptional regulation.
  Evidence (PMID 18677108; Homo sapiens): Analysis of in vivo C-MYC interactions with TS, IMPDH2 and PRPS2 genes confirmed that they are direct C-MYC targets. C-MYC depletion did not significantly affect levels of E2F1 protein reported to regulate expression of many S-phase specific genes, but resulted in the repression of several genes encoding enzymes rate-limiting for dNTP metabolism. These included thymidylate synthase (TS), inosine monophosphate dehydrogenase 2 (IMPDH2) and phosphoribosyl pyrophosphate synthetase 2 (PRPS2). C-MYC depletion also resulted in reduction in the amounts of deoxyribonucleoside triphosphates (dNTPs) and inhibition of proliferation.
  Evidence (PMID 18628958; Homo sapiens, P493-6 cell): Here, we report that the majority of genes in human purine and pyrimidine biosynthesis pathway were induced and directly bound by c-Myc in the P493-6 human Burkitt's lymphoma model cell line. The mRNA levels of IMPDH1 and IMPDH2, the rate-limiting enzyme in purine de novo synthesis, increased with MYC induction both in vitro and in vivo.

MYC [nuclear factor] increases the expression of NFE2L2 [nuclear factor] by transcriptional regulation (indirect).
  Evidence (PMID 29731393; Homo sapiens): Oncogenic proteins that regulate proliferation, such as KRAS, BRAF, and MYC increase the transcription of NRF2

MYC [nuclear factor] increases the expression of PPAT by transcriptional regulation.
  Evidence (PMID 18628958; Homo sapiens, P493-6 cell): PPAT, catalyzing the first step of purine synthesis, and DHODH, an enzyme generating uridine in the middle of the pyrimidine synthesis pathway, were validated as direct c-MYC target genes by all criteria.

MYC [nuclear factor] increases the expression of DHODH by transcriptional regulation.
  Evidence (PMID 18628958; Homo sapiens, P493-6 cell): PPAT, catalyzing the first step of purine synthesis, and DHODH, an enzyme generating uridine in the middle of the pyrimidine synthesis pathway, were validated as direct c-MYC target genes by all criteria.

MYC [nuclear factor] increases the expression of IMPDH1 by transcriptional regulation.
  Evidence (PMID 18628958; Homo sapiens, P493-6 cell): Here, we report that the majority of genes in human purine and pyrimidine biosynthesis pathway were induced and directly bound by c-Myc in the P493-6 human Burkitt's lymphoma model cell line. The mRNA levels of IMPDH1 and IMPDH2, the rate-limiting enzyme in purine de novo synthesis, increased with MYC induction both in vitro and in vivo.

2-formamido-N(1)-(5-O-phosphonato-beta-D-ribosyl)acetamidine (small molecule) up-regulates the quantity of 5-amino-1-(5-phosphonato-beta-D-ribosyl)imidazol-3-ium (small molecule) as its precursor.
  Evidence (PMID 33179964; Homo sapiens): The second enzyme in the DNPB pathway is trifunc tional GART (TGART), whose domains and activities include: glycinamide ribonucleotide synthase (GARS) that catalyzes the ATP-dependent process that uses 5- PRA and Gly to make glycinamide ribonucleotide (GAR); glycinamide ribonucleotide transformylase (GART) that transfers the formyl group of N10-formyltetrahydrofolate to GAR, generating formylglycinamide ribonucleotide (FGAR); and aminoimidazole ribonucleotide synthase (AIRS) that converts formylglycinamidine ribonucleotide (FGAM) to aminoimidazole ribonucleotide (AIR) in an ATP-dependent manner.

5'-xanthylic acid (small molecule) up-regulates the quantity of L-glutamate(1-) (small molecule) [extracellular] as its precursor.
  Evidence (PMID 6698284; Homo sapiens): The de novo synthesis of guanosine monophosphate (GMP) involves the oxidation of inosine monophosphate (IMP) to xanthosine monophosphate (XMP) followed by amination to GMP. This latter reaction is catalyzed by GMP synthetase. (XMP: I.-glutamine amidoligase (AMP) EC 6.3.5.2).

5'-xanthylic acid (small molecule) up-regulates the quantity of guanosine 5'-monophosphate (small molecule) as its precursor.
  Evidence (PMID 6698284; Homo sapiens): The de novo synthesis of guanosine monophosphate (GMP) involves the oxidation of inosine monophosphate (IMP) to xanthosine monophosphate (XMP) followed by amination to GMP. This latter reaction is catalyzed by GMP synthetase. (XMP: I.-glutamine amidoligase (AMP) EC 6.3.5.2).

(S)-dihydroorotate (small molecule) up-regulates the quantity of orotate (small molecule) as its precursor.
  Evidence (PMID 30449682; Homo sapiens): OXPHOS directly drives the respiration-coupled mitochondrial enzyme dihydroorotate dehydrogenase (DHODH) that converts dihydroorotate (DHO) to orotate in the de novo pyrimidine synthesis pathway

IMPDH2 (Inosine-5'-monophosphate dehydrogenase 2) up-regulates the quantity of 5'-xanthylic acid (small molecule) by chemical modification.
  Evidence (PMID 19480389; Homo sapiens): IMPDH controls the gateway to guanine nucleotides, making it an "enzyme of consequence" for virtually every organism. The IMPDH-catalyzed conversion of IMP to XMP is the first committed and rate-limiting step in guanine nucleotide biosynthesis. XMP is subsequently converted to GMP by the action of GMP synthetase (GMPS).

IMPDH1 (Inosine-5'-monophosphate dehydrogenase 1) up-regulates the quantity of 5'-xanthylic acid (small molecule) by chemical modification.
  Evidence (PMID 19480389; Homo sapiens): IMPDH controls the gateway to guanine nucleotides, making it an "enzyme of consequence" for virtually every organism. The IMPDH-catalyzed conversion of IMP to XMP is the first committed and rate-limiting step in guanine nucleotide biosynthesis. XMP is subsequently converted to GMP by the action of GMP synthetase (GMPS).

DHODH (Dihydroorotate dehydrogenase (quinone), mitochondrial) up-regulates the quantity of ubiquinol (small molecule) by chemical modification.
  Evidence (PMID 30449682; Homo sapiens): OXPHOS directly drives the respiration-coupled mitochondrial enzyme dihydroorotate dehydrogenase (DHODH) that converts dihydroorotate (DHO) to orotate in the de novo pyrimidine synthesis pathway

DHODH up-regulates the quantity of orotate (small molecule) by chemical modification.
  Evidence (PMID 30449682; Homo sapiens): OXPHOS directly drives the respiration-coupled mitochondrial enzyme dihydroorotate dehydrogenase (DHODH) that converts dihydroorotate (DHO) to orotate in the de novo pyrimidine synthesis pathway

PPAT (Amidophosphoribosyltransferase) up-regulates the quantity of L-glutamate(1-) (small molecule) [extracellular] by chemical modification.
  Evidence (PMID 9914248; Homo sapiens): Glutamine PRPP amidotransferase (GPATase) catalyzes the first step of de novo purine biosynthesis, the conversion of 5-phosphoribosyl-(~)l-pyrophosphate (PRPP) to 5-phosphoribosyl-([3)l-amine (PRA). The nitrogen source for the reaction is the amide group of glutamine.

PPAT up-regulates the quantity of 5-phospho-beta-D-ribosylaminium(1-) (small molecule) by chemical modification.
  Evidence (PMID 9914248; Homo sapiens): Glutamine PRPP amidotransferase (GPATase) catalyzes the first step of de novo purine biosynthesis, the conversion of 5-phosphoribosyl-(~)l-pyrophosphate (PRPP) to 5-phosphoribosyl-([3)l-amine (PRA). The nitrogen source for the reaction is the amide group of glutamine.
  Evidence (PMID 8106516; Homo sapiens): Two Genes for de Novo Purine Nucleotide Synthesis on Human Chromosome 4 Are Closely Linked and Divergently Transcribed"

NFE2L2 (Nuclear factor erythroid 2-related factor 2) [nuclear factor] increases the expression of PPAT by transcriptional regulation (indirect).
  Evidence (PMID 22789539; Homo sapiens): We identified six genes involved in the PPP and NADPH production pathways as direct targets of Nrf2. To identify the target genes of NRF2 responsible for cell proliferation, we performed microarray analysis in A549 cells treated with NRF2 siRNA or control siRNA. We used three independent NRF2 siRNAs and selected genes whose expression levels were reduced to less than 66.7% of that of the control sample by all three siRNAs to minimize off-target effects (Table S1). In addition to the typical target genes of NRF2 encoding detoxifying enzymes and antioxidant proteins (cytoprotective genes), genes whose products are involved in the PPP (glucose-6-phosphate dehydrogenase [G6PD], phosphogluconate dehydrogenase [PGD], transketolase [TKT], and transaldolase 1 [TALDO1]) and de novo nucleotide synthesis (phosphoribosyl pyrophosphate amidotransferase [PPAT] and methylenetetrahydrofolate dehydrogenase 2 [MTHFD2]) were decreased by the NRF2 knockdown (Figure 1B). Genes encoding enzymes for NADPH synthesis (malic enzyme 1 [ME1] and isocitrate dehydrogenase 1 [IDH1]) were also decreased (Figure 1B). We also confirmed the reduction of the enzyme proteins encoded by these genes in the NRF2-knockdown cells (Figure 1C).

orotate (small molecule) up-regulates the quantity of orotidine 5'-phosphate(3-) (small molecule) as its precursor.
  Evidence (PMID 2912371; Homo sapiens): Uridine 5'-phosphate (UMP) synthase contains two sequential catalytic activities for the synthesis of orotidine 5'-phosphate (OMP) from orotate (EC 2.4.2.10, orotate phosphoribosyltransferase) and the decarboxylation of OMP to form UMP (EC 4.1.1.23, OMP decarboxylase).

Genes: ADCY1, ADCY10, ADCY2, ADCY3, ADCY4, ADCY5, ADCY6, ADCY7, ADCY8, ADCY9, ADK, ADSL, ADSS1, ADSS2, ATIC, ATP5F1A, ATP5F1B, ATP5F1C, ATP5F1D, ATP5IF1, ATP5MC1, ATP5ME, ATP5MG, ATP5PB, ATP5PD, ATP5PF, ATP5PO, ATP8, CAD, CPS1, DHODH, GART, GMPS, IMPDH1, IMPDH2, MAPK1, MAPK3, MYC, NFE2L2, PAICS, PFAS, PPAT, PRKACA, PRKACB, PRKACG, RPS6KB1, UMPS